EC 3.5.4.9: methenyltetrahydrofolate cyclohydrolase (part 1 of 2)

Reaction catalysed:
- (6R)-5,10-methenyltetrahydrofolate + H2O = (6R)-10-formyltetrahydrofolate + H(+)
Class: Hydrolases (EC 3.-.-.-) > Acting on carbon-nitrogen bonds, other than peptide bonds (EC 3.5.-.-) > In cyclic amidines (EC 3.5.4.-)
Rhea reactions: (6R)-5,10-methenyltetrahydrofolate + H2O = (6R)-10-formyltetrahydrofolate + H(+) (RHEA:23700)
Cofactors recorded on its proteins: Mg(2+) (9)
Pathways recorded on its proteins:
- One-carbon metabolism; tetrahydrofolate interconversion (817)
- One-carbon metabolism; formaldehyde assimilation via serine pathway (1)

Swiss-Prot proteins (823 in 771 organisms):
- Acaryochloris marina (strain MBIC 11017): folD (B0C3J3)
- Acetivibrio thermocellus (strain ATCC 27405 / DSM 1237 / JCM 9322 / NBRC 103400 / NCIMB 10682 / NRRL B-4536 / VPI 7372) (Clostridium thermocellum): folD (A3DEE6)
- Acholeplasma laidlawii (strain PG-8A): folD (A9NE96)
- Acidiphilium cryptum (strain JF-5): folD (A5G1W5)
- Acidithiobacillus ferrooxidans (strain ATCC 23270 / DSM 14882 / CIP 104768 / NCIMB 8455) (Ferrobacillus ferrooxidans (strain ATCC 23270)): folD (B7JBX9)
- Acidithiobacillus ferrooxidans (strain ATCC 53993 / BNL-5-31) (Leptospirillum ferrooxidans (ATCC 53993)): folD (B5EJA0)
- Acidobacterium capsulatum (strain ATCC 51196 / DSM 11244 / BCRC 80197 / JCM 7670 / NBRC 15755 / NCIMB 13165 / 161): folD (C1F683)
- Acidothermus cellulolyticus (strain ATCC 43068 / DSM 8971 / 11B): folD (A0LRU9)
- Acidovorax ebreus (strain TPSY) (Diaphorobacter sp. (strain TPSY)): folD (B9MIU6)
- Acidovorax sp. (strain JS42): folD (A1W7S2)
- Acinetobacter baumannii (strain ATCC 17978 / DSM 105126 / CIP 53.77 / LMG 1025 / NCDC KC755 / 5377): folD (A3M846)
- Acinetobacter baylyi (strain ATCC 33305 / BD413 / ADP1): folD1 (Q6F9E6), folD2 (Q6F8N7)
- Actinobacillus pleuropneumoniae serotype 3 (strain JL03): folD (B0BPI2)
- Actinobacillus pleuropneumoniae serotype 5b (strain L20): folD (A3N0Q7)
- Actinobacillus pleuropneumoniae serotype 7 (strain AP76): folD (B3GXP3)
- Actinobacillus succinogenes (strain ATCC 55618 / DSM 22257 / CCUG 43843 / 130Z): folD (A6VMD8)
- Aeromonas hydrophila subsp. hydrophila (strain ATCC 7966 / DSM 30187 / BCRC 13018 / CCUG 14551 / JCM 1027 / KCTC 2358 / NCIMB 9240 / NCTC 8049): folD (A0KJD4)
- Aeromonas salmonicida (strain A449): folD (A4SNM0)
- Afipia carboxidovorans (strain ATCC 49405 / DSM 1227 / KCTC 32145 / OM5) (Oligotropha carboxidovorans): folD (B6JAU5)
- Agathobacter rectalis (strain ATCC 33656 / DSM 3377 / JCM 17463 / KCTC 5835 / VPI 0990) (Eubacterium rectale): folD (C4ZBG7)
- Agrobacterium fabrum (strain C58 / ATCC 33970) (Agrobacterium tumefaciens (strain C58)): folD (Q8UHU0)
- Akkermansia muciniphila (strain ATCC BAA-835 / DSM 22959 / JCM 33894 / BCRC 81048 / CCUG 64013 / CIP 107961 / Muc): folD (B2UM17)
- Albidiferax ferrireducens (strain ATCC BAA-621 / DSM 15236 / T118) (Rhodoferax ferrireducens): folD (Q21WC0)
- Alcanivorax borkumensis (strain ATCC 700651 / DSM 11573 / NCIMB 13689 / SK2): folD (Q0VQ92)
- Aliarcobacter butzleri (strain RM4018) (Arcobacter butzleri): folD (A8ESH8)
- Aliivibrio fischeri (strain ATCC 700601 / ES114) (Vibrio fischeri): folD (Q5E3Y1)
- Aliivibrio fischeri (strain MJ11) (Vibrio fischeri): folD (B5FG69)
- Aliivibrio salmonicida (strain LFI1238) (Vibrio salmonicida (strain LFI1238)): folD (B6EIM4)
- Alkalilimnicola ehrlichii (strain ATCC BAA-1101 / DSM 17681 / MLHE-1): folD (Q0AB42)
- Alkaliphilus metalliredigens (strain QYMF): folD (A6TPR4)
- Alkaliphilus oremlandii (strain OhILAs) (Clostridium oremlandii (strain OhILAs)): folD (A8MKZ5)
- Alteromonas mediterranea (strain DSM 17117 / CIP 110805 / LMG 28347 / Deep ecotype): folD (B4RV70)
- Amoebophilus asiaticus (strain 5a2): folD (B3ESU1)
- Anaeromyxobacter dehalogenans (strain 2CP-C): folD (Q2IQE1)
- Anaeromyxobacter sp. (strain Fw109-5): folD (A7HDC5)
- Anaplasma marginale (strain St. Maries): folD (Q5PBL6)
- Anaplasma phagocytophilum (strain HZ): folD (Q2GLF2)
- Anoxybacillus flavithermus (strain DSM 21510 / WK1): folD (B7GHF9)
- Aquifex aeolicus (strain VF5): folD (O67736)
- Arabidopsis thaliana (Mouse-ear cress): FOLD1 (A2RVV7), FOLD2 (Q9LHH7), FOLD3 (O65269), FOLD4 (O65271)
- Aromatoleum aromaticum (strain DSM 19018 / LMG 30748 / EbN1) (Azoarcus sp. (strain EbN1)): folD (Q5P922)
- Arthrobacter globiformis: folD (Q9AGP6)
- Arthrobacter sp. (strain FB24): folD (A0JTZ0)
- Azoarcus olearius: folD (A1K589)
- Azobacteroides pseudotrichonymphae genomovar. CFP2: folD (B6YRQ9)
- Azorhizobium caulinodans (strain ATCC 43989 / DSM 5975 / JCM 20966 / LMG 6465 / NBRC 14845 / NCIMB 13405 / ORS 571): folD (A8I5P5)
- Azotobacter vinelandii (strain DJ / ATCC BAA-1303): folD (C1DHE7)
- Bacillus anthracis: folD (Q81M50)
- Bacillus anthracis (strain A0248): folD (C3P7W0)
- Bacillus anthracis (strain CDC 684 / NRRL 3495): folD (C3LJV5)
- Bacillus cereus (strain 03BB102): folD (C1ERQ4)
- Bacillus cereus (strain AH187): folD (B7HNU4)
- Bacillus cereus (strain AH820): folD (B7JM32)
- Bacillus cereus (strain ATCC 10987 / NRS 248): folD (Q731B2)
- Bacillus cereus (strain ATCC 14579 / DSM 31 / CCUG 7414 / JCM 2152 / NBRC 15305 / NCIMB 9373 / NCTC 2599 / NRRL B-3711): folD (Q818R5)
- Bacillus cereus (strain B4264): folD (B7HB52)
- Bacillus cereus (strain G9842): folD (B7IXH2)
- Bacillus cereus (strain Q1): folD (B9IXH4)
- Bacillus cereus (strain ZK / E33L): folD (Q635A3)
- Bacillus cytotoxicus (strain DSM 22905 / CIP 110041 / 391-98 / NVH 391-98): folD (A7GSJ9)
- Bacillus licheniformis (strain ATCC 14580 / DSM 13 / JCM 2505 / CCUG 7422 / NBRC 12200 / NCIMB 9375 / NCTC 10341 / NRRL NRS-1264 / Gibson 46): folD (Q65HI8)
- Bacillus mycoides (strain KBAB4) (Bacillus weihenstephanensis): folD (A9VGW3)
- Bacillus pumilus (strain SAFR-032): folD (A8FF15)
- Bacillus subtilis (strain 168): folD (P54382)
- Bacillus thuringiensis (strain Al Hakam): folD (A0RIH3)
- Bacillus thuringiensis subsp. konkukian (strain 97-27): folD (Q6HDY4)
- Bacillus velezensis (strain DSM 23117 / BGSC 10A6 / LMG 26770 / FZB42) (Bacillus amyloliquefaciens subsp. plantarum): folD (A7Z6J9)
- Bacteroides fragilis (strain ATCC 25285 / DSM 2151 / CCUG 4856 / JCM 11019 / LMG 10263 / NCTC 9343 / Onslow / VPI 2553 / EN-2): folD (Q5LAX0)
- Bacteroides fragilis (strain YCH46): folD (Q64RB7)
- Bacteroides thetaiotaomicron (strain ATCC 29148 / DSM 2079 / JCM 5827 / CCUG 10774 / NCTC 10582 / VPI-5482 / E50): folD (Q8A7B8)
- Bartonella bacilliformis (strain ATCC 35685 / KC583 / Herrer 020/F12,63): folD (A1URL6)
- Bartonella henselae (strain ATCC 49882 / DSM 28221 / CCUG 30454 / Houston 1) (Rochalimaea henselae): folD (Q6G4F1)
- Bartonella quintana (strain Toulouse) (Rochalimaea quintana): folD (Q6G0I9)
- Bartonella tribocorum (strain DSM 28219 / CCUG 45778 / CIP 105476 / IBS 506): folD (A9IQD2)
- Baumannia cicadellinicola subsp. Homalodisca coagulata: folD (Q1LTX1)
- Bdellovibrio bacteriovorus (strain ATCC 15356 / DSM 50701 / NCIMB 9529 / HD100): folD (Q6MI74)
- Bifidobacterium adolescentis (strain ATCC 15703 / DSM 20083 / NCTC 11814 / E194a): folD (A1A171)
- Bifidobacterium animalis subsp. lactis (strain AD011): folD (B8DUV2)
- Bifidobacterium longum (strain DJO10A): folD (B3DSS3)
- Bifidobacterium longum (strain NCC 2705): folD (Q8G5L6)
- Bifidobacterium longum subsp. infantis (strain ATCC 15697 / DSM 20088 / JCM 1222 / NCTC 11817 / S12): folD (B7GT00)
- Blochmanniella floridana: folD (Q7VRB3)
- Blochmanniella pennsylvanica (strain BPEN): folD (Q493A0)
- Bordetella avium (strain 197N): folD (Q2L1G0)
- Bordetella bronchiseptica (strain ATCC BAA-588 / NCTC 13252 / RB50) (Alcaligenes bronchisepticus): folD (Q7WJG1)
- Bordetella parapertussis (strain 12822 / ATCC BAA-587 / NCTC 13253): folD1 (Q7WAC0), folD2 (Q7W4Z7)
- Bordetella pertussis (strain Tohama I / ATCC BAA-589 / NCTC 13251): folD1 (Q7VZC8), folD2 (Q7VVW3)
- Bordetella petrii (strain ATCC BAA-461 / DSM 12804 / CCUG 43448 / CIP 107267 / Se-1111R): folD (A9ISZ5)
- Borrelia garinii subsp. bavariensis (strain ATCC BAA-2496 / DSM 23469 / PBi) (Borreliella bavariensis): folD (Q662Y6)
- Borreliella afzelii (strain PKo) (Borrelia afzelii): folD (Q0SPD8)
- Borreliella burgdorferi (strain ATCC 35210 / DSM 4680 / CIP 102532 / B31) (Borrelia burgdorferi): folD (O51057)
- Borreliella burgdorferi (strain ZS7) (Borrelia burgdorferi): folD (B7J0W5)
- Bos taurus (Bovine): MTHFD2 (Q0P5C2)
- Brachyspira hyodysenteriae (strain ATCC 49526 / WA1): folD (C0R292)
- Bradyrhizobium diazoefficiens (strain JCM 10833 / BCRC 13528 / IAM 13628 / NBRC 14792 / USDA 110): folD (Q89WX9)
- Bradyrhizobium sp. (strain BTAi1 / ATCC BAA-1182): folD (A5E8S0)
- Bradyrhizobium sp. (strain ORS 278): folD (A4YK09)
- Brevibacillus brevis (strain 47 / JCM 6285 / NBRC 100599): folD (C0ZC05)
- Brucella abortus (strain 2308): folD (Q2YL33)
- Brucella abortus (strain S19): folD (B2SAP4)
- Brucella abortus biovar 1 (strain 9-941): folD (Q578R0)
- Brucella anthropi (strain ATCC 49188 / DSM 6882 / CCUG 24695 / JCM 21032 / LMG 3331 / NBRC 15819 / NCTC 12168 / Alc 37) (Ochrobactrum anthropi): folD (A6X610)
- Brucella canis (strain ATCC 23365 / NCTC 10854 / RM-666): folD (A9MC67)
- Brucella melitensis biotype 1 (strain ATCC 23456 / CCUG 17765 / NCTC 10094 / 16M): folD (Q8YCL8)
- Brucella melitensis biotype 2 (strain ATCC 23457): folD (C0RLT3)
- Brucella ovis (strain ATCC 25840 / 63/290 / NCTC 10512): folD (A5VV73)
- Brucella suis (strain ATCC 23445 / NCTC 10510): folD (A9WZ75)
- Brucella suis biovar 1 (strain 1330): folD (Q8FVP6)
- Buchnera aphidicola subsp. Acyrthosiphon pisum (strain APS) (Acyrthosiphon pisum symbiotic bacterium): folD (P57557)
- Buchnera aphidicola subsp. Baizongia pistaciae (strain Bp): folD (Q89A92)
- Buchnera aphidicola subsp. Cinara cedri (strain Cc): folD (Q057D7)
- Buchnera aphidicola subsp. Schizaphis graminum (strain Sg): folD (Q8K979)
- Burkholderia ambifaria (strain ATCC BAA-244 / DSM 16087 / CCUG 44356 / LMG 19182 / AMMD) (Burkholderia cepacia (strain AMMD)): folD (Q0BDP0)
- Burkholderia ambifaria (strain MC40-6): folD (B1YT42)
- Burkholderia cenocepacia (strain ATCC BAA-245 / DSM 16553 / LMG 16656 / NCTC 13227 / J2315 / CF5610) (Burkholderia cepacia (strain J2315)): folD (B4EDU1)
- Burkholderia cenocepacia (strain HI2424): folD (A0K8R4)
- Burkholderia lata (strain ATCC 17760 / DSM 23089 / LMG 22485 / NCIMB 9086 / R18194 / 383): folD (Q39ES6)
- Burkholderia mallei (strain ATCC 23344): folD (Q62IX5)
- Burkholderia mallei (strain NCTC 10229): folD (A2SAQ8)
- Burkholderia mallei (strain NCTC 10247): folD (A3MLB7)
- Burkholderia mallei (strain SAVP1): folD (A1V5P2)
- Burkholderia multivorans (strain ATCC 17616 / 249): folD (A9AGS9)
- Burkholderia orbicola (strain AU 1054): folD (Q1BHV3)
- Burkholderia orbicola (strain MC0-3): folD (B1JV19)
- Burkholderia pseudomallei (strain 1106a): folD (A3NX53)
- Burkholderia pseudomallei (strain 1710b): folD (Q3JQL8)
- Burkholderia pseudomallei (strain 668): folD (A3NBC0)
- Burkholderia pseudomallei (strain K96243): folD (Q63SL6)
- Burkholderia thailandensis (strain ATCC 700388 / DSM 13276 / CCUG 48851 / CIP 106301 / E264): folD (Q2SXF8)
- Burkholderia vietnamiensis (strain G4 / LMG 22486) (Burkholderia cepacia (strain R1808)): folD (A4JG19)
- Caldanaerobacter subterraneus subsp. tengcongensis (strain DSM 15242 / JCM 11007 / NBRC 100824 / MB4) (Thermoanaerobacter tengcongensis): folD (Q8RAD0)
- Caldicellulosiruptor saccharolyticus (strain ATCC 43494 / DSM 8903 / Tp8T 6331): folD (A4XLE0)
- Callithrix jacchus (White-tufted-ear marmoset) (Simia Jacchus): MTHFD2L (F6ZFR0)
- Campylobacter concisus (strain 13826): folD (A7ZCH3)
- Campylobacter curvus (strain 525.92): folD (A7GXK2)
- Campylobacter fetus subsp. fetus (strain 82-40): folD (A0RQ49)
- Campylobacter hominis (strain ATCC BAA-381 / DSM 21671 / CCUG 45161 / LMG 19568 / NCTC 13146 / CH001A): folD (A7I254)
- Campylobacter jejuni (strain RM1221): folD (Q5HUU1)
- Campylobacter jejuni subsp. doylei (strain ATCC BAA-1458 / RM4099 / 269.97): folD (A7H3N3)
- Campylobacter jejuni subsp. jejuni serotype O:2 (strain ATCC 700819 / NCTC 11168): folD (Q0PA35)
- Campylobacter jejuni subsp. jejuni serotype O:23/36 (strain 81-176): folD (A1VZJ8)
- Campylobacter jejuni subsp. jejuni serotype O:6 (strain 81116 / NCTC 11828): folD (A8FLR4)
- Carboxydothermus hydrogenoformans (strain ATCC BAA-161 / DSM 6008 / Z-2901): folD (Q3AAY6)
- Caulobacter sp. (strain K31): folD (B0T3F7)
- Caulobacter vibrioides (strain ATCC 19089 / CIP 103742 / CB 15) (Caulobacter crescentus): folD (Q9A8Y0)
- Caulobacter vibrioides (strain NA1000 / CB15N) (Caulobacter crescentus): folD (B8H4A3)
- Cellvibrio japonicus (strain Ueda107) (Pseudomonas fluorescens subsp. cellulosa): folD (B3PHG5)
- Cenarchaeum symbiosum (strain A): folD (A0RTU3)
- Cereibacter sphaeroides (strain ATCC 17023 / DSM 158 / JCM 6121 / CCUG 31486 / LMG 2827 / NBRC 12203 / NCIMB 8253 / ATH 2.4.1.) (Rhodobacter sphaeroides): folD (Q3J049)
- Cereibacter sphaeroides (strain ATCC 17025 / ATH 2.4.3) (Rhodobacter sphaeroides): folD (A4WQ13)
- Cereibacter sphaeroides (strain ATCC 17029 / ATH 2.4.9) (Rhodobacter sphaeroides): folD (A3PM50)
- Cereibacter sphaeroides (strain KD131 / KCTC 12085) (Rhodobacter sphaeroides): folD (B9KLK2)
- Chelativorans sp. (strain BNC1): folD (Q11M18)
- Chlamydia abortus (strain DSM 27085 / S26/3) (Chlamydophila abortus): folD (Q5L644)
- Chlamydia caviae (strain ATCC VR-813 / DSM 19441 / 03DC25 / GPIC) (Chlamydophila caviae): folD (Q823G2)
- Chlamydia felis (strain Fe/C-56) (Chlamydophila felis): folD (Q254F7)
- Chlamydia muridarum (strain MoPn / Nigg): folD (Q9PKW1)
- Chlamydia pneumoniae (Chlamydophila pneumoniae): folD (Q9Z8K3)
- Chlamydia trachomatis serovar A (strain ATCC VR-571B / DSM 19440 / HAR-13): folD (Q3KMU3)
- Chlamydia trachomatis serovar D (strain ATCC VR-885 / DSM 19411 / UW-3/Cx): folD (O84081)
- Chlamydia trachomatis serovar L2 (strain ATCC VR-902B / DSM 19102 / 434/Bu): folD (B0B9I6)
- Chlamydia trachomatis serovar L2b (strain UCH-1/proctitis): folD (B0BB65)
- Chlorobium chlorochromatii (strain CaD3): folD (Q3ASI0)
- Chlorobium limicola (strain DSM 245 / NBRC 103803 / 6330): folD (B3ECA6)
- Chlorobium luteolum (strain DSM 273 / BCRC 81028 / 2530) (Pelodictyon luteolum): folD (Q3B4E2)
- Chlorobium phaeobacteroides (strain BS1): folD (B3EJG9)
- Chlorobium phaeobacteroides (strain DSM 266 / SMG 266 / 2430): folD (A1BF67)
- Chlorobium phaeovibrioides (strain DSM 265 / 1930) (Prosthecochloris vibrioformis (strain DSM 265)): folD (A4SER8)
- Chloroflexus aggregans (strain MD-66 / DSM 9485): folD (B8GC39)
- Chloroflexus aurantiacus (strain ATCC 29364 / DSM 637 / Y-400-fl): folD (B9LD23)
- Chloroflexus aurantiacus (strain ATCC 29366 / DSM 635 / J-10-fl): folD (A9WJ10)
- Chloroherpeton thalassium (strain ATCC 35110 / GB-78): folD (B3QUL4)
- Christiangramia forsetii (strain DSM 17595 / CGMCC 1.15422 / KT0803) (Gramella forsetii): folD (A0M554)
- Chromobacterium violaceum (strain ATCC 12472 / DSM 30191 / JCM 1249 / CCUG 213 / NBRC 12614 / NCIMB 9131 / NCTC 9757 / MK): folD (Q7NWQ6)
- Chromohalobacter israelensis (strain ATCC BAA-138 / DSM 3043 / CIP 106854 / NCIMB 13768 / 1H11) (Chromohalobacter salexigens): folD (Q1QVV9)
- Citrobacter koseri (strain ATCC BAA-895 / CDC 4225-83 / SGSC4696): folD (A8AJS4)
- Clavibacter michiganensis subsp. michiganensis (strain NCPPB 382): folD (A5CU17)
- Clavibacter sepedonicus (Clavibacter michiganensis subsp. sepedonicus): folD (B0RDR2)
- Clostridioides difficile (strain 630) (Peptoclostridium difficile): folD (Q189R8)
- Clostridium acetobutylicum (strain ATCC 824 / DSM 792 / JCM 1419 / IAM 19013 / LMG 5710 / NBRC 13948 / NRRL B-527 / VKM B-1787 / 2291 / W): folD (Q97HC9)
- Clostridium beijerinckii (strain ATCC 51743 / NCIMB 8052) (Clostridium acetobutylicum): folD (A6LU44)
- Clostridium botulinum (strain 657 / Type Ba4): folD (C3KT80)
- Clostridium botulinum (strain ATCC 19397 / Type A): folD (A7FT56)
- Clostridium botulinum (strain Alaska E43 / Type E3): folD (B2V4R7)
- Clostridium botulinum (strain Eklund 17B / Type B): folD (B2TRN5)
- Clostridium botulinum (strain Hall / ATCC 3502 / NCTC 13319 / Type A): folD (A5I112)
- Clostridium botulinum (strain Kyoto / Type A2): folD (C1FKP7)
- Clostridium botulinum (strain Langeland / NCTC 10281 / Type F): folD (A7GCL0)
- Clostridium botulinum (strain Loch Maree / Type A3): folD (B1KZC8)
- Clostridium botulinum (strain Okra / Type B1): folD (B1IIW9)
- Clostridium kluyveri (strain ATCC 8527 / DSM 555 / NBRC 12016 / NCIMB 10680 / K1): folD (A5N5B5)
- Clostridium novyi (strain NT): folD (A0Q0A0)
- Clostridium perfringens (strain 13 / Type A): folD (Q8XJD7)
- Clostridium perfringens (strain ATCC 13124 / DSM 756 / JCM 1290 / NCIMB 6125 / NCTC 8237 / Type A): folD (Q0TPD4)
- Clostridium perfringens (strain SM101 / Type A): folD (Q0SS01)
- Clostridium tetani (strain Massachusetts / E88): folD (Q894G6)
- Colwellia psychrerythraea (strain 34H / ATCC BAA-681) (Vibrio psychroerythus): folD1 (Q47ZE0), folD2 (Q47XL6)
- Coprothermobacter proteolyticus (strain ATCC 35245 / DSM 5265 / OCM 4 / BT): folD (B5Y9D1)
- Corynebacterium aurimucosum (strain ATCC 700975 / DSM 44827 / CIP 107346 / CN-1) (Corynebacterium nigricans): folD (C3PLA3)
- Corynebacterium diphtheriae (strain ATCC 700971 / NCTC 13129 / Biotype gravis): folD (Q6NIZ6)
- Corynebacterium efficiens (strain DSM 44549 / YS-314 / AJ 12310 / JCM 11189 / NBRC 100395): folD (Q8FRU9)
- Corynebacterium glutamicum (strain ATCC 13032 / DSM 20300 / JCM 1318 / BCRC 11384 / CCUG 27702 / LMG 3730 / NBRC 12168 / NCIMB 10025 / NRRL B-2784 / 534): folD (Q8NSM0)
- Corynebacterium glutamicum (strain R): folD (A4QBY8)
- Corynebacterium jeikeium (strain K411): folD (Q4JTI3)
- Coxiella burnetii (strain CbuG_Q212) (Coxiella burnetii (strain Q212)): folD (B6J1Z2)
- Coxiella burnetii (strain CbuK_Q154) (Coxiella burnetii (strain Q154)): folD (B6J5U6)
- Coxiella burnetii (strain Dugway 5J108-111): folD (A9KGQ5)
- Coxiella burnetii (strain RSA 331 / Henzerling II): folD (A9NB47)
- Coxiella burnetii (strain RSA 493 / Nine Mile phase I): folD (Q83EK7)
- Crocosphaera subtropica (strain ATCC 51142 / BH68) (Cyanothece sp. (strain ATCC 51142)): folD (B1WRW8)
- Cronobacter sakazakii (strain ATCC BAA-894) (Enterobacter sakazakii): folD (A7MJZ6)
- Cupriavidus metallidurans (strain ATCC 43123 / DSM 2839 / NBRC 102507 / CH34) (Ralstonia metallidurans): folD (Q1LP48)
- Cupriavidus necator (strain ATCC 17699 / DSM 428 / KCTC 22496 / NCIMB 10442 / H16 / Stanier 337) (Ralstonia eutropha): folD (Q0KBW5)
- Cupriavidus pinatubonensis (strain JMP 134 / LMG 1197) (Cupriavidus necator (strain JMP 134)): folD (Q472L4)
- Cupriavidus taiwanensis (strain DSM 17343 / BCRC 17206 / CCUG 44338 / CIP 107171 / LMG 19424 / R1) (Ralstonia taiwanensis (strain LMG 19424)): folD (B3R4L6)
- Cutibacterium acnes (strain DSM 16379 / KPA171202) (Propionibacterium acnes): folD (Q6A6Z2)
- Cyanothece sp. (strain PCC 7425 / ATCC 29141): folD (B8HXS0)
- Cytophaga hutchinsonii (strain ATCC 33406 / DSM 1761 / CIP 103989 / NBRC 15051 / NCIMB 9469 / D465): folD (Q11UD1)
- Dechloromonas aromatica (strain RCB): folD (Q47IX6)
- Dehalococcoides mccartyi (strain ATCC BAA-2100 / JCM 16839 / KCTC 5957 / BAV1): folD (A5FRF1)
- Dehalococcoides mccartyi (strain ATCC BAA-2266 / KCTC 15142 / 195) (Dehalococcoides ethenogenes (strain 195)): folD1 (Q3Z8K6)
- Dehalococcoides mccartyi (strain CBDB1): folD (Q3ZX43)
- Deinococcus geothermalis (strain DSM 11300 / CIP 105573 / AG-3a): folD1 (Q1J118), folD2 (Q1J0I3)
- Deinococcus radiodurans (strain ATCC 13939 / DSM 20539 / JCM 16871 / CCUG 27074 / LMG 4051 / NBRC 15346 / NCIMB 9279 / VKM B-1422 / R1): folD (Q9RW02)
- Delftia acidovorans (strain DSM 14801 / SPH-1): folD (A9BWT7)
- Desulfatibacillum aliphaticivorans: folD (B8FLE5)
- Desulfitobacterium hafniense (strain Y51): folD1 (Q24ZZ6), folD2 (Q24UZ7)
- Desulforamulus reducens (strain ATCC BAA-1160 / DSM 100696 / MI-1) (Desulfotomaculum reducens): folD (A4J3F5)
- Desulforapulum autotrophicum (strain ATCC 43914 / DSM 3382 / VKM B-1955 / HRM2) (Desulfobacterium autotrophicum): folD (C0QAY0)
- Desulfosudis oleivorans (strain DSM 6200 / JCM 39069 / Hxd3) (Desulfococcus oleovorans): folD (A8ZTQ4)
- Desulfotalea psychrophila (strain LSv54 / DSM 12343): folD (Q6ALZ5)
- Desulfovibrio desulfuricans (strain ATCC 27774 / DSM 6949 / MB): folD (B8J466)
- Dichelobacter nodosus (strain VCS1703A): folD (A5EX57)
- Dictyoglomus thermophilum (strain ATCC 35947 / DSM 3960 / H-6-12): folD (B5YA73)
- Dictyoglomus turgidum (strain DSM 6724 / Z-1310): folD (B8E335)
- Dinoroseobacter shibae (strain DSM 16493 / NCIMB 14021 / DFL 12): folD (A8LIR3)
- Drosophila melanogaster (Fruit fly): pug (O96553), Nmdmc (Q04448)
- Ectopseudomonas mendocina (strain ymp) (Pseudomonas mendocina): folD1 (A4XTZ3), folD2 (A4XXZ2), folD3 (A4XY05)
- Edwardsiella ictaluri (strain 93-146): folD (C5B8V3)
- Ehrlichia canis (strain Jake): folD (Q3YRE3)
- Ehrlichia chaffeensis (strain ATCC CRL-10679 / Arkansas): folD (Q2GHD8)
- Ehrlichia ruminantium (strain Gardel): folD (Q5FG00)
- Ehrlichia ruminantium (strain Welgevonden): folD (Q5HAK8)
- Ehrlichia sennetsu (strain ATCC VR-367 / Miyayama) (Neorickettsia sennetsu): folD (Q2GCV3)
- Elusimicrobium minutum (strain Pei191): folD (B2KB67)
- Enterobacter sp. (strain 638): folD (A4W7J0)
- Enterococcus faecalis (strain ATCC 700802 / V583): folD (Q836W7)
- Erwinia tasmaniensis (strain DSM 17950 / CFBP 7177 / CIP 109463 / NCPPB 4357 / Et1/99): folD (B2VBD1)
- Erythrobacter litoralis (strain HTCC2594): folD (Q2N7E3)
- Escherichia coli (strain 55989 / EAEC): folD (B7L7F6)
- Escherichia coli (strain ATCC 8739 / DSM 1576 / NBRC 3972 / NCIMB 8545 / WDCM 00012 / Crooks): folD (B1IZ72)
- Escherichia coli (strain K12 / DH10B): folD (B1XGC7)
- Escherichia coli (strain K12 / MC4100 / BW2952): folD (C4ZUX7)
- Escherichia coli (strain K12): folD (P24186)
- Escherichia coli (strain SE11): folD (B6I0H4)
- Escherichia coli (strain SMS-3-5 / SECEC): folD (B1LKE8)
- Escherichia coli (strain UTI89 / UPEC): folD (Q1RF04)
- Escherichia coli O127:H6 (strain E2348/69 / EPEC): folD (B7UKK6)
- Escherichia coli O139:H28 (strain E24377A / ETEC): folD (A7ZIT8)
- Escherichia coli O157:H7: folD (Q8XCT6)
- Escherichia coli O157:H7 (strain EC4115 / EHEC): folD (B5YPP4)
- Escherichia coli O17:K52:H18 (strain UMN026 / ExPEC): folD (B7N983)
- Escherichia coli O1:K1 / APEC: folD (A1A8J4)
- Escherichia coli O45:K1 (strain S88 / ExPEC): folD (B7ME52)
- Escherichia coli O6:H1 (strain CFT073 / ATCC 700928 / UPEC): folD (Q8FK41)
- Escherichia coli O6:K15:H31 (strain 536 / UPEC): folD (Q0TKB2)
- Escherichia coli O7:K1 (strain IAI39 / ExPEC): folD (B7NL23)
- Escherichia coli O8 (strain IAI1): folD (B7M4N2)
- Escherichia coli O81 (strain ED1a): folD (B7MRJ2)
- Escherichia coli O9:H4 (strain HS): folD (A7ZXI3)
- Escherichia fergusonii (strain ATCC 35469 / DSM 13698 / CCUG 18766 / IAM 14443 / JCM 21226 / LMG 7866 / NBRC 102419 / NCTC 12128 / CDC 0568-73): folD (B7LJI7)
- Exiguobacterium artemiae (strain DSM 17290 / CCUG 55495 / CIP 109462 / JCM 13490 / 255-15) (Exiguobacterium sibiricum): folD (B1YLQ1)
- Exiguobacterium sp. (strain ATCC BAA-1283 / AT1b): folD (C4L3F6)
- Fervidobacterium nodosum (strain ATCC 35602 / DSM 5306 / Rt17-B1): folD (A7HMQ2)
- Flavobacterium johnsoniae (strain ATCC 17061 / DSM 2064 / JCM 8514 / BCRC 14874 / CCUG 350202 / NBRC 14942 / NCIMB 11054 / UW101) (Cytophaga johnsonae): folD (A5FNE3)
- Flavobacterium psychrophilum (strain ATCC 49511 / DSM 21280 / CIP 103535 / JIP02/86): folD (A6GZM5)
- Francisella philomiragia subsp. philomiragia (strain ATCC 25017 / CCUG 19701 / FSC 153 / O#319-036): folD (B0U009)
- Francisella tularensis subsp. holarctica (strain FTNF002-00 / FTA): folD (A7NA91)
- Francisella tularensis subsp. holarctica (strain LVS): folD (Q2A535)
- Francisella tularensis subsp. holarctica (strain OSU18): folD (Q0BNF1)
- Francisella tularensis subsp. mediasiatica (strain FSC147): folD (B2SF67)
- Francisella tularensis subsp. novicida (strain ATCC 15482 / CCUG 33449 / U112): folD (A0Q505)
- Francisella tularensis subsp. tularensis (strain FSC 198): folD (Q14HV5)
- Francisella tularensis subsp. tularensis (strain SCHU S4 / Schu 4): folD (Q5NGF3)
- Francisella tularensis subsp. tularensis (strain WY96-3418): folD (A4IYR4)
- Frankia alni (strain DSM 45986 / CECT 9034 / ACN14a): folD1 (Q0RNE2), folD2 (Q0RI14)
- Frankia casuarinae (strain DSM 45818 / CECT 9043 / HFP020203 / CcI3): folD1 (Q2JCX4), folD2 (Q2J9L3)
- Fusobacterium nucleatum subsp. nucleatum (strain ATCC 25586 / DSM 15643 / BCRC 10681 / CIP 101130 / JCM 8532 / KCTC 2640 / LMG 13131 / VPI 4355): folD (Q8RDM4)
- Gallus gallus (Chicken): MTHFD2 (Q5ZKA5)
- Geobacillus kaustophilus (strain HTA426): folD (Q75TC1)
- Geobacillus thermodenitrificans (strain NG80-2): folD (A4IQS0)
- Geobacter metallireducens (strain ATCC 53774 / DSM 7210 / GS-15): folD1 (Q39Z32), folD2 (Q39WH4)
- Geobacter sulfurreducens (strain ATCC 51573 / DSM 12127 / PCA): folD1 (Q74GN1), folD2 (Q74EU7)
- Geotalea daltonii (strain DSM 22248 / JCM 15807 / FRC-32) (Geobacter daltonii): folD (B9M769)
- Geotalea uraniireducens (strain Rf4) (Geobacter uraniireducens): folD (A5GAM5)
- Glaesserella parasuis serovar 5 (strain SH0165) (Haemophilus parasuis): folD (B8F605)
- Gloeobacter violaceus (strain ATCC 29082 / PCC 7421): folD (Q7NJE8)
- Gloeothece citriformis (strain PCC 7424) (Cyanothece sp. (strain PCC 7424)): folD (B7KEP3)
- Gluconacetobacter diazotrophicus (strain ATCC 49037 / DSM 5601 / CCUG 37298 / CIP 103539 / LMG 7603 / PAl5): folD (A9HEL1)
- Gluconobacter oxydans (strain 621H) (Gluconobacter suboxydans): folD (Q5FST0)
- Haemophilus ducreyi (strain 35000HP / ATCC 700724): folD (Q7VM86)
- Haemophilus influenzae (strain 86-028NP): folD (Q4QMI7)
- Haemophilus influenzae (strain ATCC 51907 / DSM 11121 / KW20 / Rd): folD (P44313)
- Haemophilus influenzae (strain PittEE): folD (A5UAS4)
- Haemophilus influenzae (strain PittGG): folD (A5UHL4)
- Hahella chejuensis (strain KCTC 2396): folD (Q2SK39)
- Halalkalibacterium halodurans (strain ATCC BAA-125 / DSM 18197 / FERM 7344 / JCM 9153 / C-125) (Bacillus halodurans): folD (Q9K966)
- Haloarcula marismortui (strain ATCC 43049 / DSM 3752 / JCM 8966 / VKM B-1809) (Halobacterium marismortui): folD1 (Q5V3D9), folD2 (Q5V630)
- Halobacterium salinarum (strain ATCC 700922 / JCM 11081 / NRC-1) (Halobacterium halobium): folD (Q9HPY4)
- Haloquadratum walsbyi (strain DSM 16790 / HBSQ001): folD (Q18GK1)
- Halorhodospira halophila (strain DSM 244 / SL1) (Ectothiorhodospira halophila (strain DSM 244 / SL1)): folD (A1WUN4)
- Halothermothrix orenii (strain H 168 / OCM 544 / DSM 9562): folD (B8D2H8)
- Hamiltonella defensa subsp. Acyrthosiphon pisum (strain 5AT): folD (C4K7E4)
- Helicobacter acinonychis (strain Sheeba): folD (Q17W13)
- Helicobacter hepaticus (strain ATCC 51449 / 3B1): folD (Q7VGF6)
- Helicobacter pylori (strain ATCC 700392 / 26695) (Campylobacter pylori): folD (P56467)
- Helicobacter pylori (strain HPAG1): folD (Q1CTU9)
- Helicobacter pylori (strain J99 / ATCC 700824) (Campylobacter pylori J99): folD (Q9ZLQ4)
- Heliobacterium modesticaldum (strain ATCC 51547 / Ice1): folD (B0TFC9)
- Herminiimonas arsenicoxydans: folD (A4G352)
- Herpetosiphon aurantiacus (strain ATCC 23779 / DSM 785 / 114-95): folD (A9AZP9)
- Histophilus somni (strain 129Pt) (Haemophilus somnus): folD (Q0I3S5)
- Histophilus somni (strain 2336) (Haemophilus somnus): folD (B0USU2)
- Homo sapiens (Human): MTHFD1 (P11586), MTHFD2L (Q9H903), MTHFD2 (P13995)
- Hydrogenobaculum sp. (strain Y04AAS1): folD (B4U8W9)
- Hydrogenovibrio crunogenus (strain DSM 25203 / XCL-2) (Thiomicrospira crunogena): folD1 (Q31HQ4), folD2 (Q31FY5)
- Hyphomonas neptunium (strain ATCC 15444): folD (Q0BX67)
- Idiomarina loihiensis (strain ATCC BAA-735 / DSM 15497 / L2-TR): folD (Q5QWH6)
- Jannaschia sp. (strain CCS1): folD (Q28TR2)
- Janthinobacterium sp. (strain Marseille) (Minibacterium massiliensis): folD (A6SVR5)
- Kineococcus radiotolerans (strain ATCC BAA-149 / DSM 14245 / SRS30216): folD (A6WF54)
- Klebsiella pneumoniae subsp. pneumoniae (strain ATCC 700721 / MGH 78578): folD (A6T5R4)
- Klebsiella variicola (strain 342) (Klebsiella pneumoniae): folD (B5Y0K4)
- Kocuria rhizophila (strain ATCC 9341 / DSM 348 / NBRC 103217 / DC2201): folD (B2GM30)
- Koribacter versatilis (strain Ellin345): folD (Q1II76)
- Kosmotoga olearia (strain ATCC BAA-1733 / DSM 21960 / TBF 19.5.1): folD (C5CI88)
- Lachnoclostridium phytofermentans (strain ATCC 700394 / DSM 18823 / ISDg) (Clostridium phytofermentans): folD (A9KLS3)
- Lacticaseibacillus casei (strain BL23) (Lactobacillus casei): folD (B3WEY4)
- Lacticaseibacillus paracasei (strain ATCC 334 / BCRC 17002 / CCUG 31169 / CIP 107868 / KCTC 3260 / NRRL B-441) (Lactobacillus paracasei): folD (Q038F9)
- Lactiplantibacillus plantarum (strain ATCC BAA-793 / NCIMB 8826 / WCFS1) (Lactobacillus plantarum): folD (Q88WM8)
- Lactobacillus acidophilus (strain ATCC 700396 / NCK56 / N2 / NCFM): folD (Q5FJG5)
- Lactobacillus delbrueckii subsp. bulgaricus (strain ATCC 11842 / DSM 20081 / BCRC 10696 / JCM 1002 / NBRC 13953 / NCIMB 11778 / NCTC 12712 / WDCM 00102 / Lb 14): folD (Q1G9H1)
- Lactobacillus delbrueckii subsp. bulgaricus (strain ATCC BAA-365 / Lb-18): folD (Q049N0)
- Lactobacillus gasseri (strain ATCC 33323 / DSM 20243 / BCRC 14619 / CIP 102991 / JCM 1131 / KCTC 3163 / NCIMB 11718 / NCTC 13722 / AM63): folD (Q044I0)
- Lactobacillus helveticus (strain DPC 4571): folD1 (A8YVX0)
- Lactobacillus johnsonii (strain CNCM I-12250 / La1 / NCC 533): folD1 (Q74J95), folD2 (Q74IM0)
- Lactococcus lactis subsp. cremoris (strain MG1363): folD (A2RLU5)
- Lactococcus lactis subsp. cremoris (strain SK11): folD (Q030A3)
- Lactococcus lactis subsp. lactis (strain IL1403) (Streptococcus lactis): folD (Q9CH85)
- Laribacter hongkongensis (strain HLHK9): folD (C1D5X9)
- Latilactobacillus sakei subsp. sakei (strain 23K) (Lactobacillus sakei subsp. sakei): folD (Q38XU9)
- Lawsonia intracellularis (strain PHE/MN1-00): folD (Q1MPZ8)
- Legionella pneumophila (strain Corby): folD (A5IBF0)
- Legionella pneumophila (strain Lens): folD (Q5WX38)
- Legionella pneumophila (strain Paris): folD (Q5X5Q9)
- Legionella pneumophila subsp. pneumophila (strain Philadelphia 1 / ATCC 33152 / DSM 7513): folD (Q5ZVZ1)
- Leifsonia xyli subsp. xyli (strain CTCB07): folD (Q6ADF1)
- Leptospira biflexa serovar Patoc (strain Patoc 1 / ATCC 23582 / Paris): folD (B0SRN4)
- Leptospira biflexa serovar Patoc (strain Patoc 1 / Ames): folD (B0S8U6)
- Leptospira borgpetersenii serovar Hardjo-bovis (strain JB197): folD (Q04SB2)
- Leptospira borgpetersenii serovar Hardjo-bovis (strain L550): folD (Q050D8)
- Leptospira interrogans serogroup Icterohaemorrhagiae serovar Lai (strain 56601): folD (Q8F523)
- Leptospira interrogans serogroup Icterohaemorrhagiae serovar copenhageni (strain Fiocruz L1-130): folD (Q72QT3)
- Leuconostoc citreum (strain KM20): folD (B1N044)
- Leuconostoc mesenteroides subsp. mesenteroides (strain ATCC 8293 / DSM 20343 / BCRC 11652 / CCM 1803 / JCM 6124 / NCDO 523 / NBRC 100496 / NCIMB 8023 / NCTC 12954 / NRRL B-1118 / 37Y): folD (Q03YZ6)
- Levilactobacillus brevis (strain ATCC 367 / BCRC 12310 / CIP 105137 / JCM 1170 / LMG 11437 / NCIMB 947 / NCTC 947) (Lactobacillus brevis): folD (Q03RR1)
- Ligilactobacillus salivarius (strain UCC118) (Lactobacillus salivarius): folD (Q1WUJ3)
- Limosilactobacillus fermentum (strain NBRC 3956 / LMG 18251) (Lactobacillus fermentum): folD (B2GD67)
- Limosilactobacillus reuteri (strain DSM 20016) (Lactobacillus reuteri): folD (A5VKR7)
- Limosilactobacillus reuteri subsp. reuteri (strain JCM 1112) (Lactobacillus reuteri): folD (B2G850)
- Listeria innocua serovar 6a (strain ATCC BAA-680 / CLIP 11262): folD (Q92BZ4)
- Listeria monocytogenes serotype 4a (strain HCC23): folD (B8DFW8)
- Listeria monocytogenes serotype 4b (strain CLIP80459): folD (C1L2R6)
